A compound

Properties
  Formula: C14H23N2O12PR2(C5H8O6PR)n

Reactions
  ATP + L-Asparagine + tRNA(Asn) <=> AMP + Diphosphate + this compound (R03648, EC 6.1.1.22)
  this compound + L-Glutamate + Orthophosphate + ADP <=> L-Aspartyl-tRNA(Asn) + L-Glutamine + ATP + H2O (R04212, EC 6.3.5.6)

Pathways
  Aminoacyl-tRNA biosynthesis (map00970)

The compound described above: L-Asparaginyl-tRNA(Asn)
KEGG compound C03402
Also called: Asn-tRNA(Asn); Asparaginyl-tRNA(Asn)

Cross-references
  PubChem: 6232
